4-tert-octylphenol
Oncorhynchus mykiss, Comparative Toxicogenomics Database, MeSH C105260

4-tert-octylphenol binds to protein:
- ESR1 (PMID 11162928)
- SHBG (PMID 11792437)

Interactions in context:
- 4-tert-octylphenol binds to and results in increased activity of ESR1 protein (PMID 12206426)
